Pathway figure: YY1-mediated DNA repair pathways in drug resistance
Paper: Yin Yang 1 (YY1) as a Central Node in Drug Resistance Pathways: Potential for Combination Strategies in Cancer Therapy. Zhiyan Li, et al. Biomolecules. 2025 Aug;15(8). PMC12383853, F4
Text mining of the figure suggests these Homo sapiens genes: AKR1C3, ING2, TCF7L2, YY1, RAD51, BRD2, BRD4, PARP1, PTEN, FEN1, SHLD1

Caption: YY1-mediated DNA repair pathways in drug resistance. YY1 promotes DNA repair via transcriptional activation of SHLD1/PARP1, inhibiting PP2A-mediated dephosphorylation of PTEN, binding guanine quadruplexes (G4s) to restrict RAD51-dependent homologous recombination, and activating AKR1C3 and Hedgehog signaling, and recruits BRD2/4 to cis-regulatory elements of TCF7L2 to modulate its expression. These mechanisms enhance DNA repair and enable evasion of DNA-damage-induced cell death, establishing YY1 as a key mediator of therapeutic resistance. Arrows are used to show activation; arrows terminated with a bar represent inhibition
